iCN900: genome-scale metabolic model of Clostridioides difficile 630
A model in the BiGG Models knowledgebase.

The model has 1229 reactions, 885 metabolites and 900 genes. Metabolites by compartment: cytosol 749, extracellular space 136.

Subsystems (reactions, genes):
- Extracellular exchange: 131, 0
- Purine metabolism: 75, 55
- Pyrimidine metabolism: 75, 46
- Reactions with no subsystem: 55, 59
- Vitamin B12 and protoheme metabolism: 43, 35
- ATP-driven transport: 41, 76
- Transport of unknown mechanism: 39, 23
- Secondary transporters: 39, 39
- Fatty Acid Biosynthesis: 38, 6
- Fatty Acid Degradation: 36, 10
- Alanine, aspartate and glutamate metabolism: 35, 41
- Cysteine and methionine metabolism: 30, 22
- Glycolysis / Gluconeogenesis: 27, 31
- Glycine, serine and threonine metabolism: 27, 30
- Fructose and mannose metabolism: 26, 23
- Pyruvate metabolism: 26, 42
- Glycerophospholipid Metabolism: 22, 8
- Butanoate metabolism: 22, 26
- Pentose phosphate pathway: 21, 21
- Glycerolipid Metabolism: 20, 12
- Arginine and proline metabolism: 19, 17
- Pantothenate and CoA biosynthesis: 19, 15
- Phenylalanine, tyrosine and tryptophan biosynthesis: 19, 25
- Terpenoid backbone biosynthesis: 19, 13
- Nicotinate and nicotinamide metabolism: 18, 13
- Valine, leucine and isoleucine metabolism: 18, 22
- PEP-dependent transporter: 17, 82
- Thiamine metabolism: 15, 21
- One carbon pool by folate: 15, 14
- Stickland Reaction: 15, 14
- Amino sugar and nucleotide sugar metabolism: 14, 12
- Starch and sucrose metabolism: 14, 20
- Lysine biosynthesis: 13, 15
- Inorganic Ion Transport and Metabolism: 12, 6
- Galactose metabolism: 12, 14
- Folate biosynthesis: 11, 11
- Glyoxylate and dicarboxylate metabolism: 11, 11
- Histidine metabolism: 11, 14
- Riboflavin metabolism: 11, 9
- Pentose and glucuronate interconversions: 10, 8
- Ubiquinone and other terpenoid-quinone biosynthesis: 10, 5
- Citrate cycle (TCA cycle): 10, 9
- Phosphonate and phosphate metabolism: 10, 12
- Teichoic acid biosynthesis: 10, 2
- Oxidoreduction of electron transfer metabolites: 9, 22
- Vitamin B6 metabolism: 7, 1
- Biomass Equation: 7, 1
- Sulfite metabolism: 7, 6
- Lysine degradation: 6, 3
- Diffusion: 6, 0
- Channel-type facilitator: 6, 12
- Nitrite metabolism: 6, 3
- D-Arginine and D-ornithine metabolism: 5, 8
- Leucine Fermentation: 5, 6
- Biomass and maintenance functions: 2, 0
- Intracellular demand: 1, 0
- Transport: 1, 1

Biomass reaction BIOMASS__5: Cell wall + Deoxyribonucleic acid + Lipid + Protein + Ribonucleic acid + Solute Pools + ATP + H2O => ADP + Biomass: total + Phosphate